MNXR180955: degradation of starch300 by phosphorylase, amylase, dextrinase, maltase (chloroplast), 1:3 glc-A:g1p (light-dep rxn)

Reaction: 75 alpha-D-glucose + 225 alpha-D-glucose 1-phosphate = Starch n=300 repeat units (80 repeat units amylose, 220 repeat units amylopectin, corresponds to maize starch) + 225 phosphate + 74 H2O
Not balanced or not checked.

The same reaction in each source database:
- ModelSEED rxn35509 (degradation of starch300 by phosphorylase, amylase, dextrinase, maltase (chloroplast), 1:3 glc-A:g1p (light-dep rxn); R_STARCH300DEGRA; degradation of starch300 by phosphorylase, amylase, dextrinase, maltase, 1:3 glc-A:g1p (light-dep rxn)): 74 H2O + 225 Phosphate + starch n=300 repeat units (80 repeat units amylose, 220 repeat units amylopectin, corresponds to maize starch) = 225 Glucose-1-phosphate + 75 alpha-D-Glucose
